# (Gal)1 (GalNAc)1 (GlcNAc)1 (LFuc)1
KEGG glycan G08895

Properties
- Mass: 732.7
- Composition: (Gal)1 (GalNAc)1 (GlcNAc)1 (LFuc)1

Cross-references
- CCSD
- GlyTouCan: G63683AB
- JCGGDB: JCGG-STR014342

References
- Tseng K et al. Characterization of neutral oligosaccharide-alditols from Xenopus laevis egg jelly coats by matrix-assisted laser desorption Fourier transform mass spectrometry. Anal Biochem 250:18-28 (1997) PMID:9234894
